Ligand: lifonebart
Type: antibody

Targets:
1. triggering receptor expressed on myeloid cells 2 [TREM2] (agonist, binding; pKd 10.3; human)
2. triggering receptor expressed on myeloid cells 2 (agonist, binding; pKd 10.4; monkey)